LILRB2
Organism: Homo sapiens
Protein name: Leukocyte immunoglobulin-like receptor subfamily B member 2

Receptors in cell-cell communication lists:
- CD33 (Myeloid cell surface antigen CD33): listed by Cellinker (via LIANA), NicheNet v2
- FCAR (Immunoglobulin alpha Fc receptor): listed by Cellinker (via LIANA), NicheNet v2
- IFNGR1 (Interferon gamma receptor 1): listed by Cellinker (via LIANA), NicheNet v2
- LILRA3 (Leukocyte immunoglobulin-like receptor subfamily A member 3): listed by Cellinker (via LIANA), NicheNet v2
- SIGLEC10 (Sialic acid-binding Ig-like lectin 10): listed by Cellinker (via LIANA), NicheNet v2
- SIGLEC14 (Sialic acid-binding Ig-like lectin 14): listed by Cellinker (via LIANA), NicheNet v2
- SIGLEC15 (Sialic acid-binding Ig-like lectin 15): listed by Cellinker (via LIANA), NicheNet v2
- SIGLEC9 (Sialic acid-binding Ig-like lectin 9): listed by Cellinker (via LIANA), NicheNet v2
- HLA-F (HLA class I histocompatibility antigen, alpha chain F): listed by Cellinker (via LIANA); most lists have ligand and receptor the other way round